Type: small molecule
Organism: Homo sapiens

Curated causal relations that act on it:
- GALT (Galactose-1-phosphate uridylyltransferase) up-regulates the quantity of [this small molecule] by chemical modification.
  Evidence (PMID 2011574; Homo sapiens): Cytosolic galactose-1-phosphate uridylyltransferase (GALT) catalyzes the reaction of alpha-D-galactose 1-phosphate and UDP glucose to form D-glucose 1-phosphate and UDP galactose
- PGM1 (Phosphoglucomutase-1) up-regulates the quantity of [this small molecule] by chemical modification.
  Evidence (PMID 32898648; Homo sapiens): Human PGM1 deficiency is an inborn error of metabolism (OMIM: 614921), affecting cellular glucose homeostasis, the storage of glucose as glycogen, and the N-glycosylation of proteins. Like other PGM enzymes, the human protein catalyzes the Mg2+-dependent interconversion of glucose 1-phosphate (G1P) and glucose 6-phosphate (G6P).
- PGM2 (Phosphopentomutase) up-regulates the quantity of [this small molecule] by chemical modification.
  Evidence (PMID 32898648; Homo sapiens): Human PGM1 deficiency is an inborn error of metabolism (OMIM: 614921), affecting cellular glucose homeostasis, the storage of glucose as glycogen, and the N-glycosylation of proteins. Like other PGM enzymes, the human protein catalyzes the Mg2+-dependent interconversion of glucose 1-phosphate (G1P) and glucose 6-phosphate (G6P).
- PYG (protein family: PYGL, PYGB, PYGM) up-regulates the quantity of [this small molecule] by chemical modification.
  Evidence (PMID 3346228; Homo sapiens): Mammalian glycogen phosphorylases are found in at least three isozymic forms that can be distinguished by functional and structural properties as well as by the tissues in which they are preferentially expressed […] Each phosphorylase isozyme fulfills different physiological requirements even though all forms of the enzyme catalyze the same reaction, the phosphorolysis of glycogen to yield glucose 1-phosphate.
- PYGB (Glycogen phosphorylase, brain form) up-regulates the quantity of [this small molecule] by chemical modification.
  Evidence (PMID 3346228; Homo sapiens): Mammalian glycogen phosphorylases are found in at least three isozymic forms that can be distinguished by functional and structural properties as well as by the tissues in which they are preferentially expressed […] Each phosphorylase isozyme fulfills different physiological requirements even though all forms of the enzyme catalyze the same reaction, the phosphorolysis of glycogen to yield glucose 1-phosphate.
- PYGL (Glycogen phosphorylase, liver form) up-regulates the quantity of [this small molecule] by chemical modification.
  Evidence (PMID 3346228; Homo sapiens): Mammalian glycogen phosphorylases are found in at least three isozymic forms that can be distinguished by functional and structural properties as well as by the tissues in which they are preferentially expressed […] Each phosphorylase isozyme fulfills different physiological requirements even though all forms of the enzyme catalyze the same reaction, the phosphorolysis of glycogen to yield glucose 1-phosphate.
- PYGM (Glycogen phosphorylase, muscle form) up-regulates the quantity of [this small molecule] by chemical modification.
  Evidence (PMID 3346228; Homo sapiens): Mammalian glycogen phosphorylases are found in at least three isozymic forms that can be distinguished by functional and structural properties as well as by the tissues in which they are preferentially expressed […] Each phosphorylase isozyme fulfills different physiological requirements even though all forms of the enzyme catalyze the same reaction, the phosphorolysis of glycogen to yield glucose 1-phosphate.
- UDP-alpha-D-glucose(2-) (chemical) up-regulates the activity of [this small molecule] as its precursor.
  Evidence (PMID 2011574; Homo sapiens): Cytosolic galactose-1-phosphate uridylyltransferase (GALT) catalyzes the reaction of alpha-D-galactose 1-phosphate and UDP glucose to form D-glucose 1-phosphate and UDP galactose
- alpha-D-glucose 6-phosphate(2-) (small molecule) up-regulates the quantity of [this small molecule] as its precursor.
  Evidence (PMID 32898648; Homo sapiens): Human PGM1 deficiency is an inborn error of metabolism (OMIM: 614921), affecting cellular glucose homeostasis, the storage of glucose as glycogen, and the N-glycosylation of proteins. Like other PGM enzymes, the human protein catalyzes the Mg2+-dependent interconversion of glucose 1-phosphate (G1P) and glucose 6-phosphate (G6P).
- glycogen (small molecule) up-regulates the quantity of [this small molecule] as its precursor.
  Evidence (PMID 3346228; Homo sapiens): Mammalian glycogen phosphorylases are found in at least three isozymic forms that can be distinguished by functional and structural properties as well as by the tissues in which they are preferentially expressed […] Each phosphorylase isozyme fulfills different physiological requirements even though all forms of the enzyme catalyze the same reaction, the phosphorolysis of glycogen to yield glucose 1-phosphate.
- PGM1 (Phosphoglucomutase-1) down-regulates the quantity of [this small molecule] by chemical modification.
  Evidence (PMID 32898648; Homo sapiens): Human PGM1 deficiency is an inborn error of metabolism (OMIM: 614921), affecting cellular glucose homeostasis, the storage of glucose as glycogen, and the N-glycosylation of proteins. Like other PGM enzymes, the human protein catalyzes the Mg2+-dependent interconversion of glucose 1-phosphate (G1P) and glucose 6-phosphate (G6P).
- PGM2 (Phosphopentomutase) down-regulates the quantity of [this small molecule] by chemical modification.
  Evidence (PMID 32898648; Homo sapiens): Human PGM1 deficiency is an inborn error of metabolism (OMIM: 614921), affecting cellular glucose homeostasis, the storage of glucose as glycogen, and the N-glycosylation of proteins. Like other PGM enzymes, the human protein catalyzes the Mg2+-dependent interconversion of glucose 1-phosphate (G1P) and glucose 6-phosphate (G6P).
- UGP2 (UTP--glucose-1-phosphate uridylyltransferase) down-regulates the quantity of [this small molecule] by chemical modification.
  Evidence (PMID 8631325; Homo sapiens): UDP-Glc pyrophosphorylase (EC 2.7.7.9) catalyses the interconversion of MgUTP plus Glc1P and UDP-Glc plus MgPPi.

Regulated entity: alpha-D-glucose 1-phosphate(2-)
Identifier: CHEBI:58601